Organism: Burkholderia cenocepacia (strain HI2424)

Member: Bifunctional protein FolD, gene folD (Bcen2424_2140), UniProt A0K8R4, EC 1.5.1.5, 3.5.4.9
  (6R)-5,10-methylene-5,6,7,8-tetrahydrofolate + NADP(+) = (6R)-5,10-methenyltetrahydrofolate + NADPH [RHEA:22812]
  (6R)-5,10-methenyltetrahydrofolate + H2O = (6R)-10-formyltetrahydrofolate + H(+) [RHEA:23700]
  Function: Catalyzes the oxidation of 5,10-methylenetetrahydrofolate to 5,10-methenyltetrahydrofolate and then the hydrolysis of 5,10-methenyltetrahydrofolate to 10-formyltetrahydrofolate.
  Evidence for the pathway: by sequence model

Pathway: tetrahydrofolate interconversion (one-carbon metabolism) in Burkholderia cenocepacia (strain HI2424).
